PBK
Type: protein
Organism: Homo sapiens
Identifier: Q96KB5
Protein name: Lymphokine-activated killer T-cell-originated protein kinase

Curated causal relations that act on it:
- CyclinB/CDK1 (complex: CDK1, CCNB1) up-regulates the activity of PBK by phosphorylation at Thr9 (EGISNFKtPSKLSEK).
  Evidence (PMID 15541388): During mitosis, TOPK-Thr-9 was phosphorylated by cdk1/cyclin B and TOPK significantly associates with mitotic spindles. When TOPK expression was suppressed, formation of spindle midzone was thinned and dimmed and cytokinesis was disturbed.
- MAPK1 (Mitogen-activated protein kinase 1) up-regulates the activity of PBK by phosphorylation.
  Evidence (PMID 35546143; Homo sapiens): In the present study, Ser32 was revealed to be a novel phosphorylated site on TOPK that could be activated by ERK2. TOPK/PBK is phosphorylated by ERK2 at serine 32, promotes tumorigenesis and is involved in sorafenib resistance in RCC.
- SRC (Proto-oncogene tyrosine-protein kinase Src) stabilizes PBK by phosphorylation at Tyr272 (DFDDEAYyAALGTRP), Tyr74 (NPICNDHyRSVYQKR).
  Evidence (PMID 27016416; Homo sapiens, SW-480 cell): Phosphorylation of TOPK at Y74, Y272 by Src increases the stability of TOPK and promotes tumorigenesis of colon
- CHFR (E3 ubiquitin-protein ligase CHFR) destabilizes PBK by polyubiquitination.
  Evidence (PMID 24012691; Homo sapiens, HeLa cell): CHFR ubiquitinates and degrades TOPK. Our in vivo ubiquitination assays revealed that the polyubiquitination of TOPK occurs only in the presence of full length CHFR but not with the ΔRING or Δcysteine-rich domain deletion mutants (Fig. 2a).
- LNX1 (E3 ubiquitin-protein ligase LNX) destabilizes PBK by ubiquitination.
  Evidence (PMID 22889411; Homo sapiens, HEK-293 cell): We used the Ligand of Numb protein X (LNX) family of E3s, a group of PDZ domain-containing RING-type E3 ubiquitin ligases, to demonstrate the feasibility of this strategy. Many potential substrates of LNX E3s were identified. Eight of the nine selected candidates were ubiquitinated in vitro, and two novel endogenous substrates, PDZ-binding kinase (PBK) and breakpoint cluster region protein (BCR), were confirmed in vivo.
- CDK1 (Cyclin-dependent kinase 1) acts, with unknown effect, on PBK by phosphorylation at Thr9 (EGISNFKtPSKLSEK); acting in CyclinB/CDK1.
  Evidence (PMID 15541388; Homo sapiens): Topk-thr-9 was phosphorylated by cdk1/cyclin b and topk significantly associates with mitotic spindles.
- CyclinB/CDK1 (complex: CDK1, CCNB1) acts, with unknown effect, on PBK by phosphorylation at Thr9 (EGISNFKtPSKLSEK).
  Evidence (PMID 15541388; Homo sapiens): Topk-thr-9 was phosphorylated by cdk1/cyclin b and topk significantly associates with mitotic spindles.